A mathematical model
Converted automatically from a diagram. The converter did not recognize some arrows, so a reaction below may stand for an inhibition or another kind of link.

Compartments: Peripheral tissues (size 1); Liver cell (size 1); Enterocyte (size 1); default (size 1)

Species
- APOA2: symbol species_0; in default; initial 0; GeneID 336
- DAG: symbol species_1; in Liver cell; initial 0; KEGG C00165
- Triglyceride [default]: symbol species_2; initial 0; KEGG C00422
- VLDL: symbol species_3; in default; initial 0; CHEBI:39027
- CYP7A1: symbol species_4; in Liver cell; initial 0; GeneID 1581
- ABCA1 [Enterocyte]: symbol species_5; initial 0; GeneID 19
- MTTP: symbol species_6; in default; initial 0; GeneID 4547
- IDL [default]: symbol species_7; initial 0; CHEBI:132933
- ABCA1 [Peripheral tissues]: symbol species_8; initial 0; GeneID 19
- Mevalonate arm
in more detail: symbol species_9; in Liver cell; initial 0
- Statin: symbol species_10; in Liver cell; initial 0; CHEBI:35664
- APOA5: symbol species_11; in default; initial 0; GeneID 116519
- APOC2: symbol species_12; in default; initial 0; GeneID 344
- HDL [default]: symbol species_13; initial 0; CHEBI:47775
- bb3fb: symbol species_14; in default; initial 0
- ABCG8: symbol species_15; in default; initial 0; GeneID 64241
- Phospholipid [default]: symbol species_16; initial 0; KEGG C00865
- SOAT1: symbol species_17; in Liver cell; initial 0; GeneID 6646
- LPL: symbol species_18; in default; initial 0; GeneID 4023
- LDLR: symbol species_19; in Liver cell; initial 0; GeneID 3949
- Squalene: symbol species_20; in Liver cell; initial 0; HMDB HMDB0000256
- HDL [Liver cell]: symbol species_21; initial 0; CHEBI:47775
- DGAT1: symbol species_22; in Liver cell; initial 0; GeneID 8694
- APOC3: symbol species_23; in default; initial 0; GeneID 345
- MIR33A: symbol species_24; in default; initial 0; Ensembl ENSG00000207932
- PDIA2: symbol species_25; in default; initial 0; GeneID 64714
- ABCG5: symbol species_26; in default; initial 0; GeneID 64240
- e12d0: symbol species_27; in default; initial 0
- MIR33B: symbol species_28; in default; initial 0; Ensembl ENSG00000207839
- Phospholipid [Liver cell]: symbol species_29; initial 0; KEGG C00865
- d0dd4: symbol species_30; in Liver cell; initial 0
- IDL [Liver cell]: symbol species_31; initial 0; CHEBI:132933
- HMG-CoA: symbol species_32; in Liver cell; initial 0; HMDB HMDB0001375
- Cholesterol ester [default]: symbol species_33; initial 0; KEGG C02530
- Cholesterol [Enterocyte]: symbol species_34; initial 0; cas 57-88-5
- SQLE: symbol species_35; in Liver cell; initial 0; GeneID 6713
- PLTP: symbol species_36; in default; initial 0; GeneID 5360
- Acyl-CoA: symbol species_37; in Liver cell; initial 0; HMDB HMDB0003419
- Fatty acid: symbol species_38; in Liver cell; initial 0; KEGG C00162
- APOC1: symbol species_39; in default; initial 0; GeneID 341
- APOA4: symbol species_40; in default; initial 0; GeneID 337
- Cholesterol [Liver cell]: symbol species_41; initial 0; cas 57-88-5
- FDFT1: symbol species_42; in Liver cell; initial 0; GeneID 2222
- LDL [Liver cell]: symbol species_43; initial 0; CHEBI:47774
- APOA1: symbol species_44; in default; initial 0; GeneID 335
- HMGCR: symbol species_45; in Liver cell; initial 0; GeneID 3156
- APOE: symbol species_46; in default; initial 0; GeneID 348
- Triglyceride [Liver cell]: symbol species_47; initial 0; KEGG C00422
- LDL [default]: symbol species_48; initial 0; CHEBI:47774
- Cholesterol [Peripheral tissues]: symbol species_49; initial 0; cas 57-88-5
- CETP: symbol species_50; in default; initial 0; GeneID 1071
- Cholesterol ester [Liver cell]: symbol species_51; initial 0; KEGG C02530
- Cholesterol [default]: symbol species_52; initial 0; cas 57-88-5
- LIPC: symbol species_53; in default; initial 0; GeneID 3990
- Lipoproteins: symbol species_54; in default; initial 0; CHEBI:6495
- SCARB1: symbol species_55; in Liver cell; initial 0; GeneID 949
- Group object: symbol species_56; in Enterocyte; initial 0
- APOB: symbol species_57; in default; initial 0; GeneID 338
- b01c7: symbol species_58; in Peripheral tissues; initial 0
- Mevalonate: symbol species_59; in Liver cell; initial 0; CHEBI:25350
- LCAT: symbol species_60; in default; initial 0; GeneID 3931
- Acyl-CoA synthetase: symbol species_61; in Liver cell; initial 0; GeneID 84532
- LRP1: symbol species_62; in Liver cell; initial 0; GeneID 4035
- Cholic Acid: symbol species_63; in Liver cell; initial 0; cas 81-25-4

Reactions
1. id6a4e25b5: Cholesterol [Peripheral tissues] <=> Cholesterol [default]
   catalyst: ABCA1 [Peripheral tissues]
2. a82d3 (biochemical reaction): HDL [default] => Lipoproteins
   catalyst: e12d0
3. d9a19: b01c7 => ABCA1 [Peripheral tissues]
4. ida0c8b2c0: Cholesterol ester [default] <=> bb3fb
5. e790f (biochemical reaction): VLDL <=> HDL [default]
6. id129bdce0 (biochemical reaction): HDL [Liver cell] => Cholesterol [Liver cell]
7. f6437 (biochemical reaction): Cholesterol [Liver cell] => Cholic Acid
   catalyst: CYP7A1
8. b5c90: IDL [default] <=> IDL [Liver cell]
   catalyst: LRP1
9. id2abec5f6 (biochemical reaction): Cholesterol [default] => HDL [default]
   catalyst: LCAT
10. e66f7: HDL [default] <=> HDL [Liver cell]
   catalyst: SCARB1
11. b4769: Cholesterol [Enterocyte] <=> Cholesterol [default]
   catalyst: ABCA1 [Enterocyte]
12. iddf620e37: Triglyceride [default] <=> bb3fb
13. b5913 (biochemical reaction): HMG-CoA => Mevalonate
   complete inhibitor: Statin
   catalyst: HMGCR
14. d6e4f: Phospholipid [Liver cell] <=> Phospholipid [default]
   catalyst: d0dd4
15. id7e3de2b: Cholesterol ester [Liver cell] <=> Cholesterol ester [default]
   catalyst: d0dd4
16. id3ee32f14: b01c7 => ABCA1 [Enterocyte]
17. id14335: LDL [default] <=> LDL [Liver cell]
   catalyst: LDLR
18. idba67fe43: Mevalonate => Squalene + Mevalonate arm
in more detail
   catalyst: FDFT1
19. bb407 (biochemical reaction): IDL [default] => LDL [default]
   catalyst: LIPC
20. ide4c980d3: Squalene => Cholesterol [Liver cell]
   catalyst: SQLE
21. d65e1 (biochemical reaction): Cholesterol [Liver cell] => Cholesterol ester [Liver cell]
   catalyst: SOAT1
22. cd80c: Triglyceride [Liver cell] <=> Triglyceride [default]
   catalyst: d0dd4
23. b2711 (biochemical reaction): VLDL => IDL [default]
   catalyst: LPL
24. d870f (biochemical reaction): DAG + Acyl-CoA + Phospholipid [Liver cell] => Triglyceride [Liver cell]
   catalyst: DGAT1
25. ba6c7 (biochemical reaction): Lipoproteins => HDL [default]
   catalyst: APOA4
26. id2f103fd0 (biochemical reaction): Cholesterol [Enterocyte] => Cholesterol [default]
   catalyst: Group object
27. id90b15276: Phospholipid [default] <=> bb3fb
28. f0964 (biochemical reaction): IDL [Liver cell] => Cholesterol [Liver cell]
29. f3edf (biochemical reaction): Fatty acid => Acyl-CoA
   catalyst: Acyl-CoA synthetase
30. b3da5 (biochemical reaction): LDL [Liver cell] => Cholesterol [Liver cell]
31. d0da5 (biochemical reaction): HDL [default] <=> IDL [default]
   catalyst: CETP

This is WP430 (SBML model, repository egonw/lipidmaps-wp-curation).

Publication: PMID 10770267

Cellular Process Statins inhibit endogenous cholesterol production by competitive inhibition of HMG-CoA reductase (HMGCR), the enzyme that catalyzes conversion of HMG-CoA to mevalonate, an early rate-limiting step in cholesterol synthesis. This pathway delineates genes involved in statin pharmacogenomics, including genes involved in mediating the effects of statins on plasma lipoprotein metabolism.
Sources: [https://www.pharmgkb.org/pathway/PA2031 PharmGKB] and [http://en.wikipedia.org/wiki/Statin Wikipedia]
Proteins on this pathway have targeted assays available via the [https://assays.cancer.gov/available_assays?wp_id=WP430 CPTAC Assay Portal].
[-:-] Unknown node in line: Anchor [ARROW:id2f103fd0] Curved connections are not supported. [-:-] Unknown gpml interaction type: mim-translocation [LINE:b4769] Curved connections are not supported. [CONVERSION:ba6c7] Curved connections are not supported. [CONVERSION:id129bdce0] Curved connections are not supported. [LINE:id52ac424a] Curved connections are not supported. [-:-] Unknown gpml interaction type: mim-translocation [LINE:id6a4e25b5] Curved connections are not supported. [LINE:id7e3de2b] Curved connections are not supported. [LINE:idb3964d3f] Curved connections are not supported. [ARROW:idba67fe43] Curved connections are not supported. [LINE:cd80c] Curved connections are not supported. [-:-] Unknown gpml interaction type: mim-translocation [-:-] Unknown gpml interaction type: mim-translocation [-:-] Unknown gpml interaction type: mim-translocation [LINE:id90b15276] Invalid interaction type. [LINE:b4769] Invalid interaction type. [LINE:e66f7] Invalid interaction type. [LINE:ida0c8b2c0] Invalid interaction type. [LINE:b5c90] Invalid interaction type. [LINE:iddf620e37] Invalid interaction type. [LINE:id14335] Invalid interaction type. [LINE:cd80c] Invalid interaction type. [LINE:id7e3de2b] Invalid interaction type. [LINE:d6e4f] Invalid interaction type. [LINE:id6a4e25b5] Invalid interaction type. [UnknownPositiveInfluenceReaction:ide4c980d3] Reaction should contain only one reactant and one product. [UnknownPositiveInfluenceReaction:idba67fe43] Reaction should contain only one reactant and one product.